Curated chemical-gene interactions, Comparative Toxicogenomics Database
Organism: organism not stated

Interactions in context:
- the compound binds to and results in increased activity of CHRM1 protein (PMID 21682298)

Compound: 1-(1'-(2-methylbenzyl)-1,4'-bipiperidin-4-yl)-1H-benzo(d)imidazol-2-(3H)-one (MeSH C532626)
